SynGO synapse annotation of Gabrd
Organism: Mus musculus
Type: Gene Ontology causal activity model
Rationale: Fig.2: "Immunogold labeling of the δ and α2 subunits of the GABAA receptor. Gold particles that indicate the location of the δ subunit (A-D, arrows) were present on or near the plasma membrane of dendrites (D) that were in contact with axon terminals (T). Gold particles were localized primarily at perisynaptic sites, just outside or at the outer edge of symmetric synapses (A, D, solid arrowheads).". Experimental description: - "Tissue preparation for microscopy. Mice were deeply anesthetized with sodium..."

Annotated activities:
1. activity of Gabrd [PMID 14627650]
   occurs in: postsynaptic membrane (part of GABA-ergic synapse (part of hippocampal formation)) [PMID 14627650]

Gene products: Gabrd